Automatic matches of the figure's words to Homo sapiens gene names (unchecked): NPAS2, EDN1, MMP3, ELN, ACTA2

Caption: PPI networks of DEPs. (A) STRING data base (https://string-db.org/), Network nodes represents proteins, Edges represents protein-protein associations (B) Cytoscape3.7.2, Color and rectangular area are proportional to correlation and the darker color, the larger rectangular area and the greater correlation of DEPs. (C) top-ranked KEGG pathway based on the association degree analysis of DEPs. DEPs were marked in red. /Circadian rhythm./Protein digestion and absorption. /AGE-RAGE signaling pathway in diabetic /complications.
Paper: Effect of Rhizoma Drynariae on differential gene expression in ovariectomized rats with osteoporosis based on transcriptome sequencing. Hui Su, et al. Front Endocrinol (Lausanne). 2022;13:930912. PMC9380231, F6
Pathway figure: Effect of Rhizoma Drynariae on differential gene expression in ovariectomized rats with osteoporosis based on transcriptome sequencing
